Curated chemical-gene interactions, Comparative Toxicogenomics Database
Organism: organism not stated

The compound binds to protein:
- COL2A1 (PMID 23830812)

Interactions in context:
- the compound inhibits the reaction [MMP13 protein results in increased degradation of COL2A1 protein] (PMID 23830812)

Compound: punicalagin (MeSH C115642)
